EC 2.4.1.362: alpha-(1->3) branching sucrase (BRENDA)
Reaction: sucrose + a (1->6)-alpha-D-glucan = D-fructose + a (1->6)-alpha-D-glucan containing a (1->3)-alpha-D-glucose branch
Class: Transferases > Glycosyltransferases > Hexosyltransferases
Synonyms: branching sucrase, branching sucrase A, branching sucrase B, BRS-A, BRS-B, BRS-BDELTA1, brsA, BrsB, GtfZ
KEGG pathways: Biosynthesis of secondary metabolites; Galactose metabolism; Starch and sucrose metabolism
MetaCyc pathways: sucrose degradation III (sucrose invertase); sucrose degradation V (sucrose alpha-glucosidase)

Protein in Apilactobacillus kunkeei: studied in [Meng 2018, Te Poele 2020]
Natural substrates and products in Apilactobacillus kunkeei: sucrose + (1->6)-alpha-D-glucan -> D-fructose + (1->6)-alpha-D-glucan containing a (1->3)-alpha-D-glucose branch [Te Poele 2020]
Substrates and products in Apilactobacillus kunkeei: domain CD2 additionally displays hydrolytic acivity on dextran [Meng 2018]; enzyme harbors two separate catalytic cores (CD1 and CD2), predicted to have glucansucrase and branching sucrase specificity, respectively. CD2 displays an efficient transglycosidase activity with sucrose as donor substrate. The CD2-catalyzed transglycosylation reaction follows a Ping Pong Bi Bi mechanism and produces single glucosyl (alpha1->3) linked branches onto dextran, resulting in the production of highly branched comb-like alpha-glucan products [Meng 2018]; sucrose + dextran -> D-fructose + a (1->6)-alpha-D-glucan containing a (1->3)-alpha-D-glucose branch (dextran of 70 kDa) [Meng 2018]; dextran + sucrose -> D-fructose + dextran containing a (1->3)-alpha-D-glucose branch (dextran Mw is 70 kDa, transglucosylation activity) [Te Poele 2020]; isomalto/malto-polysaccharide + sucrose -> D-fructose + isomalto/malto-polysaccharide containing a (1->3)-alpha-D-glucose branch (alpha(1->3)-branched IMMP, IMMP Mw is 70 kDa, transglucosylation activity) [Te Poele 2020]; enzyme GtfZ-D2 produces partially branched polymers. Analysis of the glucosyl linkage composition of the (alpha1->3)-branched polymers. Reaction product analyses with 1D 1H NMR, overview. GtfZ-CD2 of Lactobacillus kunkeei uses sucrose as a glucose donor to decorate dextran molecules, adding single (alpha1->3)-branched glucose units on the linear (alpha1->6) glucose chain. GtfZ-CD2 also exhibits (alpha1->3)-branching activity on IMMP (a product of reaction of GtfB, EC 2.4.1.B52, with about 90% (alpha1->6)-linkages) [Te Poele 2020]; sucrose + (1->6)-alpha-D-glucan -> D-fructose + (1->6)-alpha-D-glucan containing a (1->3)-alpha-D-glucose branch (transglucosylation activity) [Te Poele 2020]; sucrose + H2O -> D-fructose + D-glucose (sucrose hydrolysis) [Te Poele 2020]
Activators (+) in Apilactobacillus kunkeei: Dextran (presence of dextran highly stimulates the activity of domain CD2) [Meng 2018]
KM in Apilactobacillus kunkeei: 126.7 mM for sucrose (pH 5.5, 30°C) [Meng 2018]; 251.6 mM for Dextran (pH 5.5, 30°C) [Meng 2018]
Specific activity in Apilactobacillus kunkeei: 34.3 µmol/min/mg (transferase activity, pH 5.5, 30°C) [Meng 2018]
Variants in Apilactobacillus kunkeei: construction of the GtfZ-CD2 mutant, a truncated variant comprising the catalytic domain CD2 (amino acids 121-2264) of the GtfZ protein of Lactobacillus kunkeei strain DSM 12361 [Te Poele 2020]
Subunits in Apilactobacillus kunkeei: x * 130000, isolated domain CD2, SDS-PAGE, x * 121000, isolated domain CD2, calculated from sequence [Meng 2018]
pH optimum in Apilactobacillus kunkeei: 5.5 (isolated domain CD2) [Meng 2018]; 5.5 (assay at) [Te Poele 2020]
Temperature optimum in Apilactobacillus kunkeei: 30 °C (isolated domain CD2) [Meng 2018]; 30 °C (assay at) [Te Poele 2020]
Thermal stability in Apilactobacillus kunkeei: 30 °C (8 h, 90% residual activity, isolated domain CD2) [Meng 2018]; 95 °C (purified recombinant enzyme, 20 min, inactivation) [Te Poele 2020]
Cloning in Apilactobacillus kunkeei: expression of domain CD2, amino acid residues 1212-2264 of the enzyme [Meng 2018]; gene gtfB, recombinant expression of C-terminally His-tagged enzyme mutant GtfZ-CD2 in Escherichia coli strain BL21(DE3) [Te Poele 2020]
Purification in Apilactobacillus kunkeei: recombinant C-terminally His-tagged enzyme mutant GtfZ-CD2 from Escherichia coli strain BL21(DE3) by nickel affinity chromatography [Te Poele 2020]
Names used in Apilactobacillus kunkeei: GtfZ [Meng 2018, Te Poele 2020]; branching sucrase [Te Poele 2020]

Protein in Leuconostoc citreum: studied in [Moulis 2016, Vuillemin 2016, Faucard 2018]
Natural substrates and products in Leuconostoc citreum: sucrose + (1->6)-alpha-D-glucan -> D-fructose + (1->6)-alpha-D-glucan containing a (1->3)-alpha-D-glucose branch [Faucard 2018]
Substrates and products in Leuconostoc citreum: sucrose + dextran -> D-fructose + a (1->6)-alpha-D-glucan containing a (1->3)-alpha-D-glucose branch [Moulis 2016]; sucrose -> D-glucose + leucrose [Vuillemin 2016]; sucrose + dextran -> D-fructose + a (1->6)-alpha-D-glucan containing a (1->3)-alpha-D-glucose branch (dextran of 70 kDa) [Vuillemin 2016]; alpha(1->2) or alpha(1->3) branched dextrans with high molar masses and controlled architecture are synthesized using dextransucrase from Oenococcous kitahare DSM 17330 (DSR-OK), the branching sucrase from Leuconostoc citreum NRRL B-1299 (BRS-A) and the branching sucrase from Leuconostoc citreum NRRL B-742 (BRS-BDELTA1), all in cell-free extract from recombinant Escherichia coli strain BL21. Their molecular structure, solubility, conformation, film-forming ability, as well as their thermal and mechanical properties are determined, detailed overview. The pattern of the molar mass increase depends on the branching degree and the branching type, probably because of the different conformations due to the different flexibility and hindrance introduced by either the alpha(1->2) or the alpha(1->3) linkages [Faucard 2018]
KM in Leuconostoc citreum: 7 mM for sucrose (no cosubstrate, pH 5.8, 30°C) [Vuillemin 2016]; 112 mM for Dextran (pH 5.8, 30°C) [Vuillemin 2016]
kcat in Leuconostoc citreum: 81.4 s-1 for sucrose (no cosubstrate, pH 5.8, 30°C) [Vuillemin 2016]; 949 s-1 for sucrose (cosubstrate dextran, pH 5.8, 30°C) [Vuillemin 2016]
Function in Leuconostoc citreum: physiological function (enzyme BrsB is specific for dextran branching via alpha-(1->3) linkage synthesis) [Moulis 2016]; evolution (a distict subgroup of sucrose-active enzymes is included in the GH70 family, corresponding to enzymes that display no polymerase activity, but efficiently transfer the glucosyl residue from sucrose to linear alpha(1->6) dextrans through the specific formation of single alpha(1->2) or alpha(1->3) linked glucosyl units. They are named branching sucrases (BRSs)) [Faucard 2018]; branching induces a glass transition (Tg) depression (-10/-20°C) for amylopectin vs amylose and (-5/-10°C) for phytoglycogen vs amylopectin, which can be interpreted in terms of internal plasticization [Faucard 2018]
Variants in Leuconostoc citreum: expression of a truncated form deleted of the signal peptide and all APY motifs at the C-terminal end, for purification purpose [Vuillemin 2016]
pH optimum in Leuconostoc citreum: 5.5-6 [Vuillemin 2016]; 5.75 (assay at) [Faucard 2018]
Temperature optimum in Leuconostoc citreum: 30-35 °C [Vuillemin 2016]; 20 °C (assay at) [Faucard 2018]
Cloning in Leuconostoc citreum: expression in Escherichia coli [Vuillemin 2016]; recombinant expression of BRS-BDELTA1 enzyme in Escherichia coli strain BL21 [Faucard 2018]
Purification in Leuconostoc citreum: truncated protein variant [Vuillemin 2016]
Application in Leuconostoc citreum: synthesis (using a suitable sucrose/dextran ratio, a comb-like dextran with 50% ofx02alpha-(1->3) branching can be synthesized) [Vuillemin 2016]; synthesis (alpha(1->2) or alpha(1->3) branched dextrans with high molar masses and controlled architecture are synthesized using dextransucrase from Oenococcous kitahare DSM 17330 (DSR-OK), the branching sucrase from Leuconostoc citreum NRRL B-1299 (BRS-A) and the branching sucrase from Leuconostoc citreum NRRL B-742 (BRS-BDELTA1), all in cell-free extract from recombinant Escherichia coli strain BL21. Their molecular structure, solubility, conformation, film-forming ability, as well as their thermal and mechanical properties are determined, detailed overview) [Faucard 2018]
Names used in Leuconostoc citreum: BrsB [Moulis 2016, Vuillemin 2016]; branching sucrase B [Vuillemin 2016]; BRS-B [Faucard 2018]; BRS-BDELTA1 [Faucard 2018]

Protein in Apilactobacillus kunkeei DSM 12361: studied in [Meng 2018, Te Poele 2020]
Natural substrates and products in Apilactobacillus kunkeei DSM 12361: sucrose + (1->6)-alpha-D-glucan -> D-fructose + (1->6)-alpha-D-glucan containing a (1->3)-alpha-D-glucose branch [Te Poele 2020]
Substrates and products in Apilactobacillus kunkeei DSM 12361: domain CD2 additionally displays hydrolytic acivity on dextran [Meng 2018]; enzyme harbors two separate catalytic cores (CD1 and CD2), predicted to have glucansucrase and branching sucrase specificity, respectively. CD2 displays an efficient transglycosidase activity with sucrose as donor substrate. The CD2-catalyzed transglycosylation reaction follows a Ping Pong Bi Bi mechanism and produces single glucosyl (alpha1->3) linked branches onto dextran, resulting in the production of highly branched comb-like alpha-glucan products [Meng 2018]; sucrose + dextran -> D-fructose + a (1->6)-alpha-D-glucan containing a (1->3)-alpha-D-glucose branch (dextran of 70 kDa) [Meng 2018]; dextran + sucrose -> D-fructose + dextran containing a (1->3)-alpha-D-glucose branch (dextran Mw is 70 kDa, transglucosylation activity) [Te Poele 2020]; enzyme GtfZ-D2 produces partially branched polymers. Analysis of the glucosyl linkage composition of the (alpha1->3)-branched polymers. Reaction product analyses with 1D 1H NMR, overview. GtfZ-CD2 of Lactobacillus kunkeei uses sucrose as a glucose donor to decorate dextran molecules, adding single (alpha1->3)-branched glucose units on the linear (alpha1->6) glucose chain. GtfZ-CD2 also exhibits (alpha1->3)-branching activity on IMMP (a product of reaction of GtfB, EC 2.4.1.B52, with about 90% (alpha1->6)-linkages) [Te Poele 2020]; sucrose + (1->6)-alpha-D-glucan -> D-fructose + (1->6)-alpha-D-glucan containing a (1->3)-alpha-D-glucose branch (transglucosylation activity) [Te Poele 2020]; sucrose + H2O -> D-fructose + D-glucose (sucrose hydrolysis) [Te Poele 2020]

Protein in Leuconostoc citreum NRRL B-742: studied in [Moulis 2016, Vuillemin 2016, Faucard 2018]
Natural substrates and products in Leuconostoc citreum NRRL B-742: sucrose + (1->6)-alpha-D-glucan -> D-fructose + (1->6)-alpha-D-glucan containing a (1->3)-alpha-D-glucose branch [Faucard 2018]
Substrates and products in Leuconostoc citreum NRRL B-742: sucrose + dextran -> D-fructose + a (1->6)-alpha-D-glucan containing a (1->3)-alpha-D-glucose branch [Moulis 2016]; sucrose -> D-glucose + leucrose [Vuillemin 2016]; sucrose + dextran -> D-fructose + a (1->6)-alpha-D-glucan containing a (1->3)-alpha-D-glucose branch (dextran of 70 kDa) [Vuillemin 2016]; alpha(1->2) or alpha(1->3) branched dextrans with high molar masses and controlled architecture are synthesized using dextransucrase from Oenococcous kitahare DSM 17330 (DSR-OK), the branching sucrase from Leuconostoc citreum NRRL B-1299 (BRS-A) and the branching sucrase from Leuconostoc citreum NRRL B-742 (BRS-BDELTA1), all in cell-free extract from recombinant Escherichia coli strain BL21. Their molecular structure, solubility, conformation, film-forming ability, as well as their thermal and mechanical properties are determined, detailed overview. The pattern of the molar mass increase depends on the branching degree and the branching type, probably because of the different conformations due to the different flexibility and hindrance introduced by either the alpha(1->2) or the alpha(1->3) linkages [Faucard 2018]

Natural substrates and products in Leuconostoc citreum NRRL B-1299: sucrose + (1->6)-alpha-D-glucan -> D-fructose + (1->6)-alpha-D-glucan containing a (1->3)-alpha-D-glucose branch [Faucard 2018]
Substrates and products in Leuconostoc citreum NRRL B-1299: alpha(1->2) or alpha(1->3) branched dextrans with high molar masses and controlled architecture are synthesized using dextransucrase from Oenococcous kitahare DSM 17330 (DSR-OK), the branching sucrase from Leuconostoc citreum NRRL B-1299 (BRS-A) and the branching sucrase from Leuconostoc citreum NRRL B-742 (BRS-BDELTA1), all in cell-free extract from recombinant Escherichia coli strain BL21. Their molecular structure, solubility, conformation, film-forming ability, as well as their thermal and mechanical properties are determined, detailed overview. The pattern of the molar mass increase depends on the branching degree and the branching type, probably because of the different conformations due to the different flexibility and hindrance introduced by either the alpha(1->2) or the alpha(1->3) linkages [Faucard 2018]

References:
[Meng 2018] Meng, X.; Gangoiti, J.; Wang, X.; Grijpstra, P.; van Leeuwen, S.; Pijning, T.; Dijkhuizen, L. Biochemical characterization of a GH70 protein from Lactobacillus kunkeei DSM 12361 with two catalytic domains involving branching sucrase activity (2018), Appl. Microbiol. Biotechnol., 102, 7935-7950 .
[Moulis 2016] Moulis, C.; Andre, I.; Remaud-Simeon, M. GH13 amylosucrases and GH70 branching sucrases, atypical enzymes in their respective families (2016), Cell. Mol. Life Sci., 73, 2661-2679 .
[Vuillemin 2016] Vuillemin, M.; Claverie, M.; Brison, Y.; Severac, E.; Bondy, P.; Morel, S.; Monsan, P.; Moulis, C.; Remaud-Simeon, M. Characterization of the first alpha-(1->3) branching sucrases of the GH70 family (2016), J. Biol. Chem., 291, 7687-7702 .
[Faucard 2018] Faucard, P.; Grimaud, F.; Lourdin, D.; Maigret, J.; Moulis, C.; Remaud-Simeon, M.; Putaux, J.; Potocki-Veronese, G.; Rolland-Sabate, A. Macromolecular structure and film properties of enzymatically-engineered high molar mass dextrans (2018), Carbohydr. Polym., 181, 337-344 .
[Te Poele 2020] Te Poele, E.; Corwin, S.; Hamaker, B.R.; Lamothe, L.; Vafeiadi, C.; Dijkhuizen, L. Development of slowly digestible starch derived alpha-glucans with 4,6-alpha-glucanotransferase and branching sucrase enzymes (2020), J. Agric. Food Chem., 68, 6664-6671 .